Left side:
- 9,10-dihydroxy-7-methoxy-3-(2-oxopropyl)-1H-benzo[g]isochromen-1-one: CHEBI:146010; formula C17H14O6, charge 0; SMILES COc1cc(O)c2c(O)c3c(=O)oc(CC(C)=O)cc3cc2c1
- AH2 [hydrogen donor]: CHEBI:17499; formula H2R, charge 0; SMILES [H]*[H]
Right side:
- (3S)-9,10-dihydroxy-7-methoxy-3-(2-oxopropyl)-1H,3H,4H-naphtho[2,3-c]pyran-1-one: CHEBI:146011; formula C17H16O6, charge 0; SMILES COc1cc(O)c2c(O)c3c(cc2c1)C[C@@H](CC(C)=O)OC3=O
- A [hydrogen acceptor]: CHEBI:13193; formula R, charge 0; SMILES *
Reaction SMILES (left to right): COC1=CC2=C\C3=C(C(=O)O\C(CC(C)=O)=C/3)/C(O)=C\2C(O)=C1.[H]*[H]>>COC1=CC2=C/C3=C(C(=O)O[C@H](CC(C)=O)C3)/C(O)=C\2C(O)=C1.*
Status: approved, chemically balanced.

Enzymes curated in Swiss-Prot (1 proteins, 1 organisms):
- Paecilomyces variotii (Byssochlamys spectabilis): VdtF, Short-chain dehydrogenase/reductase VdtF (A0A443HJZ3; physiological direction left-to-right; experimental; PMID:31045362)

Literature: PMID:31045362

These participants make up RHEA:62880: 9,10-dihydroxy-7-methoxy-3-(2-oxopropyl)-1H-benzo[g]isochromen-1-one + AH2 = (3S)-9,10-dihydroxy-7-methoxy-3-(2-oxopropyl)-1H,3H,4H-naphtho[2,3-c]pyran-1-one + A
